Pou5f1: innate immunity interactions
Curated in InnateDB. Organism: Mus musculus.

Pou5f1 interacts with Zfp322a (physical association). anti bait coimmunoprecipitation, embryonic stem cell line, PMID 24550733
Zfp322a interacts with Pou5f1 (physical association). chromatin immunoprecipitation assay, embryonic stem cell line, PMID 24552459